a dolichyl diphosphooligosaccharide (cpd43370) in ModelSEED biochemistry

Consumed in:
- H2O + a dolichyl diphosphooligosaccharide <=> 2 H+ + Dolichyl phosphate + Oligosaccharide phosphate (rxn48964)
- L-asparaginyl-[protein] + a dolichyl diphosphooligosaccharide <=> H+ + Dolichyl diphosphate + N(4)-(oligosaccharide-(1->4)-N-acetyl-beta-D-glucosaminyl-(1->4)-N-acetyl-beta-D-glucosaminyl)-L-asparaginy-[protein] (rxn49520)